Ortholog: KICSTOR complex protein ITFG2
KEGG ortholog K23296
Symbol: ITFG2

Functional classification:
  KEGG Orthology (KO) > Brite Hierarchies > Protein families: genetic information processing > Membrane trafficking
  Membrane trafficking > Autophagy > Other autophagy associated proteins > KICSTOR complex

Genes in model organisms:
  Homo sapiens (human): ITFG2
  Mus musculus (house mouse): Itfg2
  Rattus norvegicus (rat): Itfg2
  Danio rerio (zebrafish): itfg2

References:
  Wolfson RL et al. KICSTOR recruits GATOR1 to the lysosome and is necessary for nutrients to regulate mTORC1. Nature 543:438-442 (2017) doi:10.1038/nature21423
